trpn1 (ZFIN:ZDB-GENE-030728-7)
Organism: Danio rerio
Type: Gene Ontology causal activity model

Annotated activities:
- trpn1 has mechanosensitive monoatomic ion channel activity [PMID 12805553]
- trpn1 acts causally upstream of or within detection of mechanical stimulus involved in sensory perception of sound [PMID 12805553]
- trpn1 acts causally upstream of or within sensory perception of sound [PMID 12805553]